# PaaR regulon

Organism: Ralstonia pickettii 12J
Source: RegPrecise 3
Regulator type: Transcription factor
Regulation mode: repressor
Size: 9 genes in 3 operons
Method: comparative genomics reconstruction; positions are relative to the first gene's start codon

Regulated operons:
Operon paaF-paaY-paaK
  Site: GCCGACCAACCGGTCGGTTAAT at -52 (score 6.2)
  paaF (Rpic_3115): Enoyl-CoA hydratase (EC 4.2.1.17)
  paaY (Rpic_3116): thioesterase superfamily protein
  paaK (Rpic_3117): Phenylacetate-coenzyme A ligase (EC 6.2.1.30)
Operon paaA-paaB-paaC-paaD-paaE
  Site: ATTGACCGACCGGTCGGACGGT at -96 (score 6.3)
  paaA (Rpic_4567): Phenylacetate-CoA oxygenase, PaaA subunit
  paaB (Rpic_4566): Phenylacetate-CoA oxygenase, PaaB subunit
  paaC (Rpic_4565): Phenylacetate-CoA oxygenase, PaaC subunit
  paaD (Rpic_4564): Phenylacetate-CoA oxygenase, PaaD subunit
  paaE (Rpic_4563): Probable phenylacetic acid degradation NADH oxidoreductase paaE (EC 1.-.-.-)
Operon paaF2
  Site: ATTAACCGACCGGTTGGTCGGC at -53 (score 6.5)
  paaF2 (Rpic_3114): Enoyl-CoA hydratase (EC 4.2.1.17)

Biological process: Phenylacetic acid degradation
Effector: Phenylacetyl-CoA
Regulator family: TetR
Regulator locus tag: Rpic_4562
Regulog: PaaR - Ralstonia
